# TRBV10-3
Organism: Homo sapiens
Identifier: A0A0K0K1G6
Protein name: T cell receptor beta variable 10-3

Regulation collected from pathway and interaction resources:
1. AR (Androgen receptor) regulates transcription of TRBV10-3 [HTRIdb; PMID 20610535]

Intercellular roles and location: plasma membrane, receptor